Target: RPF1
Organism: Homo sapiens
Identifier: Q9H9Y2
Protein name: Ribosome production factor 1

Regulation collected from pathway and interaction resources:
1. AR (Androgen receptor) regulates transcription of RPF1 [HTRIdb; PMID 20610535]

Intercellular roles and location: intracellular